RRT12 (SGD:S000000641)
Organism: Saccharomyces cerevisiae S288C
Type: Gene Ontology causal activity model

Annotated activities:
- RRT12 acts in ascospore wall assembly [PMID 19779569]
- RRT12 has serine-type peptidase activity [PMID 10592175]
Other statements:
- RRT12 (located in ascospore wall) [PMID 19779569]
- RRT12 (located in nuclear envelope) [PMID 19779569]